Caspase-2 complex
Organism: Mus musculus
Complex Portal accession: CPX-3901
Also called: Active CASP2; Active Caspase-2; Caspase-2 tetramer; Casp2 tetramer
Assembly: Heterotetramer

Thiol-dependent aspartate-specific protease complex possessing features of both initiator and executioner caspases and required in stress-induced apoptosis. Genotoxic stress, mitotic catastrophe, heat shock, ER stress or bacterial toxins can stimulate Caspase-2 activation. It is activated by autocatalytic cleavage in the Caspase-2-PIDDosome (CPX-3963). Once activated, it is released from the PIDDosome and induces BID (P70444) cleavage, BAX (Q07813) translocation to mitochondria, subsequent cytochrome c (P62897) release and consequent activation of the apoptotic process. Specifically cleaves substrates with an aspartic acid residue at position P1 and has a preferred cleavage sequence of Val-Asp-Val-Ala-Asp-|-. In addition, Caspase-2 has been reported to be a negative regulator of necroptosis and to be indispensable for correct cell proliferation and genomic stability acting as a potential tumor suppressor factor. Caspase-2 is negatively regulated by phosphorylation at distinct sites (Ser157 and Ser340) during cell division and in nutrient abundance conditions. Also, in response to heat shock, Caspase-2 activity is suppressed by the chaperone HSP90AA1(P07901).

Properties: Caspase-2 consists of anti-parallel arranged heterodimers of p12/p18 subunits. Caspase-2 is the only member of caspase family that shows strong preference for pentapeptides with VDVAD being the optimal substrate sequence. Glu-217 and Arg-378 form a salt bridge which is broken by rotation of Glu-217 residue during enzyme activation; this activation mechanism is unique among the caspase family.

Gene Ontology: cysteine-type endopeptidase activity (GO:0004197); caspase complex (GO:0008303); positive regulation of apoptotic process (GO:0043065); release of cytochrome c from mitochondria (GO:0001836); negative regulation of necroptotic process (GO:0060546); regulation of DNA stability (GO:0097752); nucleus (GO:0005634); cytoplasm (GO:0005737)

Components:
1. Casp2 processed chain (Caspase-2, UniProt P29594-PRO_0000004547), 2 copies
2. Casp2 processed chain (Caspase-2, UniProt P29594-PRO_0000004549), 2 copies

EC: 3.4.22.55
Evidence: biological system reconstruction evidence based on orthology evidence used in manual assertion (ECO:0005544)
References: PMID 21828056, PMID 22949111